Prodh2 (MGI:MGI:1929093)
GO-CAM causal activity model. Organism: Mus musculus.

Other statements:
- Prodh2 (located in mitochondrial inner membrane) [high throughput direct assay: PMID 12865426]
- Prodh2 (located in mitochondrion) [high throughput direct assay: PMID 18614015]